# Genistein 7-O-phosphate
KEGG compound C23157

Pathways:
Degradation of flavonoids (map00946)
